MNXR168227: dihydromethanopterin reductase (acceptor)

Reaction: 5,6,7,8-tetrahydromethanopterin (MNXM1103753) + A (MNXM35) = AH2 (MNXM1105763) + 7,8-dihydromethanopterin (MNXM3586)
Not balanced or not checked.
Compounds:
- 5,6,7,8-tetrahydromethanopterin (MNXM1103753; chebi:58103), C30H42N6O16P, charge -3, SMILES C[C@@H]1NC2=C(N[C@H]1[C@@H](C)NC1=CC=C(C[C@H](O)[C@H](O)[C@H](O)CO[C@H]3O[C@H](COP(=O)([O-])O[C@@H](CCC(=O)[O-])C(=O)[O-])[C@@H](O)[C@H]3O)C=C1)C(=O)NC(N)=N2
- A (MNXM35; chebi:13193), H4*, charge 0, SMILES [H][*]([H])([H])[H]
- AH2 (MNXM1105763; chebi:17499), H4*, charge 0, SMILES [H][*]([H])([H])[H]
- 7,8-dihydromethanopterin (MNXM3586; chebi:72788), C30H40N6O16P, charge -3, SMILES C[C@@H]1NC2=C(N=C1[C@@H](C)NC1=CC=C(C[C@H](O)[C@H](O)[C@H](O)CO[C@H]3O[C@H](COP(=O)([O-])O[C@@H](CCC(=O)[O-])C(=O)[O-])[C@@H](O)[C@H]3O)C=C1)C(=O)NC(N)=N2
EC numbers: 1.5.99.15 (dihydromethanopterin reductase (acceptor))

The same reaction in each source database:
- Rhea 42804: 5,6,7,8-tetrahydromethanopterin + A = 7,8-dihydromethanopterin + AH2
